Coenzyme A biosynthesis in Xanthomonas oryzae pv. oryzae (strain KACC10331 / KXO85)

Class: Cofactor biosynthesis

Sub-pathway: CoA from (R)-pantothenate
Step 1 of 5: Type III pantothenate kinase, gene coaX (XOO0429), UniProt Q5H5T7, EC 2.7.1.33
  (R)-pantothenate + ATP = (R)-4'-phosphopantothenate + ADP + H(+) [RHEA:16373]
  Cofactors: NH4(+), K(+)
  Location: Cytoplasm
  Evidence for the pathway: by sequence model
Step 4 of 5: Phosphopantetheine adenylyltransferase, gene coaD (XOO2508), UniProt Q5GZV9, EC 2.7.7.3
  (R)-4'-phosphopantetheine + ATP + H(+) = 3'-dephospho-CoA + diphosphate [RHEA:19801]
  Cofactors: Mg(2+)
  Location: Cytoplasm
  Evidence for the pathway: by sequence model
Step 5 of 5: Dephospho-CoA kinase, gene coaE (XOO1583), UniProt Q5H2I4, EC 2.7.1.24
  3'-dephospho-CoA + ATP = ADP + CoA + H(+) [RHEA:18245]
  Location: Cytoplasm
  Evidence for the pathway: by sequence model
